DKK3 (dickkopf homolog 3 (Xenopus laevis))
Signalling relations curated in SPIKE. Organism: Homo sapiens.

- Member of: DKKs (family)
- Interacts with: UBQLN4 (IP) [PMID 16713569]